arginyl-2,'6'-dimethyltyrosyl-lysyl-phenylalaninamide
Rattus norvegicus, Comparative Toxicogenomics Database, MeSH C506540

Interactions in context:
- arginyl-2,'6'-dimethyltyrosyl-lysyl-phenylalaninamide inhibits the reaction [aristolochic acid I results in increased cleavage of CASP3 protein] (PMID 31884831)
- arginyl-2,'6'-dimethyltyrosyl-lysyl-phenylalaninamide inhibits the reaction [mono-(2-ethylhexyl)phthalate results in increased expression of DDIT3 protein] (PMID 37979351)

Effects on cell and tissue processes:
- arginyl-2,'6'-dimethyltyrosyl-lysyl-phenylalaninamide inhibits the reaction [aristolochic acid I results in increased apoptotic process], in Kidney Tubules, Proximal, Epithelial Cells, Cell Line, Transformed (PMID 31884831)
- arginyl-2,'6'-dimethyltyrosyl-lysyl-phenylalaninamide inhibits the reaction [[aristolochic acid I results in decreased ATP metabolic process] which results in decreased abundance of Adenosine Triphosphate], in Kidney Tubules, Proximal, Epithelial Cells, Cell Line, Transformed, Mitochondria (PMID 31884831)
- arginyl-2,'6'-dimethyltyrosyl-lysyl-phenylalaninamide inhibits the reaction [[aristolochic acid I results in increased reactive oxygen species metabolic process] which results in increased abundance of Reactive Oxygen Species], in Kidney Tubules, Proximal, Epithelial Cells, Cell Line, Transformed, Intracellular Space (PMID 31884831)
